D-myo-inositol (1,3,4)-trisphosphate biosynthesis

Organisms with evidence: Homo sapiens, Saccharomyces cerevisiae, Arabidopsis thaliana
Source: MetaCyc

Identifier: PWY-6364
Pathway class: Cyclitol Biosynthesis
Part of: superpathway of D-myo-inositol (1,4,5)-trisphosphate metabolism; superpathway of inositol phosphate compounds
Linked pathways: D-myo-inositol (1,4,5)-trisphosphate -> D-myo-inositol (1,4,5)-trisphosphate biosynthesis
Expected taxonomic range: Eukaryota

Reaction steps:
1. D-myo-inositol (1,3,4,5)-tetrakisphosphate + H2O => D-myo-inositol (1,4,5)-trisphosphate + phosphate (EC 3.1.3.62; 3.1.3.62-RXN)
   enzyme: inositol-1,3,4,5-tetrakisphosphate 3-phosphatase [Homo sapiens], encoded by PTEN (P60484)
   enzyme: inositol-1,3,4,5-tetrakisphosphate 3-phosphatase [Homo sapiens], encoded by MINPP1 (UNQ900/PRO1917); located in endoplasmic reticulum
   follows step 2
2. D-myo-inositol (1,4,5)-trisphosphate + ATP => H+ + D-myo-inositol (1,3,4,5)-tetrakisphosphate + ADP (EC 2.7.1.127; 2.7.1.127-RXN)
   enzyme: inositol-1,4,5-trisphosphate 3-kinase [Saccharomyces cerevisiae], encoded by IPK2 (YDR173C)
   enzyme: 1-D-myo-inositol-1,4,5-trisphosphate 3-kinase [Homo sapiens], encoded by ITPKB (P27987); activated by Ca2+
   enzyme: inositol 1,4,5-trisphosphate 3-kinase [Homo sapiens], encoded by ITPKC (Q96DU7); activated by Ca2+
   enzyme: inositol 1,4,5-trisphosphate 3-kinase [Homo sapiens], encoded by IPMK (Q8NFU5); located in nuclear lumen
   enzyme: 1-D-myo-inositol-trisphosphate 3-kinase [Homo sapiens], encoded by ITPKA (P23677); activated by Ca2+
3. D-myo-inositol (1,3,4,5)-tetrakisphosphate + H2O => D-myo-inositol (1,3,4)-trisphosphate + phosphate (EC 3.1.3.56; RXN-8730)
   enzyme: D-myo-inositol (1,3,4,5)-tetrakisphosphate 5-phosphatase [Arabidopsis thaliana], encoded by IP5P1 (At1g34120)
   enzyme: inositol-1,3,4,5tetrakisphosphate 5-phosphatase [Homo sapiens], encoded by INPP5J (Q15735)
   enzyme: inositol-1,3,4,5-tetrakisphosphate 5-phosphatase [Homo sapiens], encoded by INPP5B (P32019), INPPL1 (O15357), SYNJ1 (O43426), INPP5K (Q9BT40), SYNJ2 (O15056)
   enzyme: inositol-1,3,4,5-tetrakisphosphate 5-phosphatase [Homo sapiens], encoded by OCRL (Q01968); located in Golgi vesicle
   enzyme: inositol-1,3,4,5-tetrakisphosphate 5-phosphatase [Homo sapiens], encoded by INPP5D (Q92835); inhibited by 2,3-diphospho-D-glycerate, p-hydroxymercuribenzoate
   enzyme: inositol-1,3,4,5-tetrakisphosphate 5-phosphatase [Homo sapiens], encoded by INPP5A (Q14642); activated by Mg2+ (allosteric); inhibited by 2,3-diphospho-D-glycerate

Genes (17): PTEN, MINPP1, IPK2, ITPKB, ITPKC, IPMK, ITPKA, IP5P1, INPP5J, INPP5B, INPPL1, SYNJ1, INPP5K, OCRL, INPP5D, INPP5A, SYNJ2
